Ortholog: uroporphyrin-III C-methyltransferase
KEGG ortholog K00589
Symbol: MET1
EC: 2.1.1.107

## Reactions catalysed
- 2 S-Adenosyl-L-methionine + Uroporphyrinogen III <=> 2 S-Adenosyl-L-homocysteine + Precorrin 2 (R03194)

## Pathways
- Porphyrin metabolism (map00860)
- Metabolic pathways (map01100)
- Biosynthesis of secondary metabolites (map01110)
- Microbial metabolism in diverse environments (map01120)
- Biosynthesis of cofactors (map01240)

## Modules
- Siroheme biosynthesis, glutamyl-tRNA => siroheme (M00846)

## Functional classification
- Enzymes > 2. Transferases > 2.1  Transferring one-carbon groups > 2.1.1  Methyltransferases > 2.1.1.107  uroporphyrinogen-III C-methyltransferase

## Genes in model organisms
- Saccharomyces cerevisiae (budding yeast): MET1
- Schizosaccharomyces pombe (fission yeast): met1

## Cross-references
- COG: COG0007 COG1648
- GO: 0004851

## References
- Raux E et al. The role of Saccharomyces cerevisiae Met1p and Met8p in sirohaem and cobalamin biosynthesis. Biochem J 338 ( Pt 3):701-8 (1999) doi:10.1042/bj3380701
